MNXR163980: 4-hydroxyphenylalkanoate adenylyltransferase FadD29

Reaction: diphosphate + O-(S-17-(4-hydroxyphenyl)-heptadecanoylpantetheine-4'-phosphoryl)serine residue + AMP = a holo-[(phenol)carboxyphthiodiolenone synthase] + 17-(4-hydroxyphenyl)heptadecanoate + ATP
Mass and charge balanced.
Compounds:
- diphosphate (MNXM11; chebi:33019), HO7P2, charge -3, SMILES [H]OP(=O)([O-])OP(=O)([O-])[O-]
- O-(S-17-(4-hydroxyphenyl)-heptadecanoylpantetheine-4'-phosphoryl)serine residue (MNXM163527; chebi:133300), C37H61N3O10PS*2, charge -1, SMILES [*]N[C@@H](COP(=O)([O-])OCC(C)(C)[C@@H](O)C(=O)NCCC(=O)NCCSC(=O)CCCCCCCCCCCCCCCCC1=CC=C(O)C=C1)C([*])=O
- AMP (MNXM728294; chebi:456215), C10H12N5O7P, charge -2, SMILES NC1=NC=NC2=C1N=CN2[C@@H]1O[C@H](COP(=O)([O-])[O-])[C@@H](O)[C@H]1O
- a holo-[(phenol)carboxyphthiodiolenone synthase] (MNXM162570; metacycM:PpsAE-PKS-Protein), C14H25N3O8PS*2, charge -1, SMILES [*]N[C@@H](COP(=O)([O-])OCC(C)(C)[C@@H](O)C(=O)NCCC(=O)NCCS)C([*])=O
- 17-(4-hydroxyphenyl)heptadecanoate (MNXM162731; chebi:91233), C23H37O3, charge -1, SMILES O=C([O-])CCCCCCCCCCCCCCCCC1=CC=C(O)C=C1
- ATP (MNXM3; chebi:30616), C10H12N5O13P3, charge -4, SMILES NC1=NC=NC2=C1N=CN2[C@@H]1O[C@H](COP(=O)([O-])OP(=O)([O-])OP(=O)([O-])[O-])[C@@H](O)[C@H]1O
EC numbers: 6.2.1.51 (4-hydroxyphenylalkanoate adenylyltransferase FadD29)

The same reaction in each source database:
- MetaCyc RXN-18539: ATP + 17-(4-hydroxyphenyl)heptadecanoate + a holo-[(phenol)carboxyphthiodiolenone synthase] => AMP + diphosphate + a 17-(4-hydroxyphenyl)heptadecanoyl-[(phenol)carboxyphthiodiolenone synthase]
